Cav1.2 voltage-gated calcium channel complex, CACNA2D2-CACNB4 variant
Organism: Homo sapiens
Complex Portal accession: CPX-8867
Also called: Calcium channel, L type, cardiac muscle complex; Cardiac muscle dihydropyridin receptor complex; Cardiac muscle VGCC complex
Assembly: Heterotetramer

Voltage‐gated calcium channel which reacts to membrane depolarization by opening to allow Ca2+ to move down an electrochemical gradient. The L-type, high voltage-activated Cav1.2 channel is responsible for excitation-contraction (E-C) coupling of cardiac and, to some extent, smooth muscle. It relays an excitatory depolarization in the T-tubular membrane to the calcium release channel in the sarcoplasmatic membrane. More specifically, rapid depolarization-induced conformational changes of the complex stimulates calcium efflux from the sarcoplasmatic reticulum through the Ryanodine 2 complex (CPX-3156) calcium release channel, which subsequently triggers the contractile apparatus until the calcium concentration is reduced again due to re-uptake into the sarcoplasmic reticulum by the Ca2+-ATPase, ATP2A1 (O14983).

Properties: Total molecular mass of 540 kDa. The complex is comprised of two distinct portions, a heart-shaped body and a 'finger' domain extending from a density at the tip ('nose') of the body domain. The transmembrane regions of the alpha1 subunits all share the canonical voltage-gated ion channel fold, consisting of four homologous repeats, each containing six transmembrane helices (S1-S6), are interwoven in a domain-swapped manner. The four sets of S5 and S6 segments enclose the central pore domain, which is responsible for the selective Ca2+ permeation. The S1-S4 segments in each repeat constitute the voltage sensing domains that undergo conformational shifts in response to membrane potential changes, transmitting the electric signals to pore gating. Beta subunits bind via their guanylate kinase domain to the alpha1 subunit, increasing folding of the channels and protecting the channels from endoplasmic reticulum‐associated proteasomal degradation. The alpha2delta subunit produces an additional increase in current density. Calmodulin binds to the Q motif of CACNA1C and acts as a Ca2+ sensor. Ca(2+)/CaM mediates a negative feedback regulation of the channel. CaBP1 (Q9NZU7) antagonizes the action of calmodulin by binding to the same sites in the C-terminal domain of CACNA1C.

Gene Ontology: L-type voltage-gated calcium channel complex (GO:1990454); calcium ion transmembrane transport (GO:0070588); positive regulation of muscle contraction (GO:0045933); calcium ion binding (GO:0005509); voltage-gated calcium channel activity (GO:0005245)

Components:
CACNB4 (Voltage-dependent L-type calcium channel subunit beta-4, UniProt O00305), 1 copy
CACNA1C (Voltage-dependent L-type calcium channel subunit alpha-1C, UniProt Q13936), 1 copy
CACNA2D2 processed chain (Voltage-dependent calcium channel subunit alpha-2/delta-2, UniProt Q9NY47-PRO_0000304637), 1 copy
CACNA2D2 processed chain (Voltage-dependent calcium channel subunit alpha-2/delta-2, UniProt Q9NY47-PRO_0000304639), 1 copy

Disease: Timothy syndrome is a multi-system disorder characterized by cardiac, hand, facial and neurodevelopmental features that include QT prolongation, webbed fingers and toes, flattened nasal bridge, low-set ears, small upper jaw, thin upper lip, and characteristic features of autism or autistic spectrum disorders. Less than 20 cases have been reported worldwide. Timothy syndrome is caused by mutations in the CACNA1C gene and is inherited as autosomal dominant trait [MONDO:0010979].
Rhea reactions: RHEA:29671
Evidence: biological system reconstruction evidence based on homology evidence used in manual assertion (ECO:0005610)
References: PMID 16299511, PMID 34072954, PMID 27481713, PMID 15111104, PMID 16382099